Curated chemical-gene interactions, Comparative Toxicogenomics Database
Organism: Mus musculus

The compound results in decreased expression of mRNA:
- Gli1, Gli2 (PMID 24973920)

Interactions in context:
- the compound inhibits the reaction [SUFU gene mutant form results in increased expression of GLI2 mRNA] (PMID 24973920)
- SMO protein mutant form results in decreased susceptibility to the compound (PMID 24973920)

Effects on cell and tissue processes:
- the compound results in increased apoptotic process, in Brain, Cell Line, Tumor (PMID 24973920)
- (+)-JQ1 compound inhibits the reaction [[SMO protein mutant form results in decreased susceptibility to the compound] which results in increased cell population proliferation], in Brain, Cell Line, Tumor (PMID 24973920)
- [SMO protein mutant form results in decreased susceptibility to the compound] which results in increased cell population proliferation, in Brain, Cell Line, Tumor (PMID 24973920)
- the compound results in decreased cell population proliferation, in Brain, Cell Line, Tumor (PMID 24973920)

Compound: sonidegib (MeSH C561435)
